Caption: IL-7/IL-7R is associated with several autoimmune diseases like Rheumatoid Arthritis (RA), Systemic Lupus Erythematosus (SLE), Psoriatic Arthritis (PsA), and Spondyloarthritis (SpA). Furthermore, it plays a pivotal role in different cell types such as monocytes/macrophages (Mϴs), RA fibroblasts (FLS), endothelial cells, and T cells. The IL-7/IL-7R pathway is involved in monocyte migration, pro-inflammatory Mϴ, osteoclast reprogramming, and the elevation of pro-angiogenic factors, that result in arthritis progression. Moreover, IL-7/IL-7R physiologically promotes T cell proliferation and prolonged survival as well as pathologically influencing Th1/Th17 cell differentiation, potentiated glycolysis, and expansion of osteoclast maturation. In endothelial cells, angiogenic factors are produced upon IL-7/IL-7R signaling. To date, the impact of IL-7/IL-7R pathology is undescribed in RA FLS.
Paper: Significance of IL-7 and IL-7R in RA and autoimmunity. Anja Meyer, et al. Autoimmun Rev. ;21(7):103120-103120. PMC9987213, F1
Pathway figure: IL-7/IL-7R mechanism of action in immune cells and autoimmune diseases
